St6galnac3, ST6 (alpha-N-acetyl-neuraminyl-2,3-beta-galactosyl-1,3)-N-acetylgalactosaminide alpha-2,6-sialyltransferase 3 (Rattus norvegicus)
============================================================

Lipid-related gene in the LIPID MAPS Proteome Database (LMP012636). Gene ID 29758. UniProt Q64686.

Synonyms: Siat7c;
Alternate names: alpha-N-acetylgalactosaminide alpha-2,6-sialyltransferase 3; STY; SIAT7-C; ST6GalNAcIII; ST6GalNAc III; sialyltransferase 7c; galNAc alpha-2,6-sialyltransferase III; ((alpha-N-acetylneuraminyl 2,3-betagalactosyl-1,3)-N-acetyl galactosaminide alpha-2,6-sialyltransferase) C; sialyltransferase 7 ((alpha-N-acetylneuraminyl 23-betagalactosyl-13)-N-acetyl galactosaminide alpha-26-sialyltransferase) C;
Map Location: 2q45
EC Number: 2.4.99.-
Summary: GalNAc alpha-2,6-sialyltransferase that forms a ganglioside G(D1alpha) from G(M1b). [RGD, Feb 2006]
Catalytic Activity: CMP-N-acetylneuraminate + alpha-N- acetylneuraminyl-2,3-beta-D-galactosyl-1,3-(N-acetyl-D- galactosaminyl)-glycoprotein = CMP + alpha-N-acetylneuraminyl-2,3- beta-D-galactosyl-(2,6-alpha-N-acetylneuraminyl)-(N-acetyl-D- galactosaminyl)-glycoprotein.
Pathway: Protein modification; protein glycosylation.
Similarity: Belongs to the glycosyltransferase 29 family
Subcellular Location: Golgi apparatus membrane ; Single-pass type II membrane protein .
Tissue Specificity: Highly expressed in spleen, newborn brain and kidney and to a lesser extent in lung. Not found in liver and skeletal muscle.
KEGG pathways: Glycosphingolipid biosynthesis - ganglio series; Metabolic pathways
GO function: sialyltransferase activity (IDA)
GO process: protein glycosylation (IDA); sialylation (IDA)
GO component: Golgi apparatus (IEA); integral component of membrane (IEA)
Domains: Glycosyl transferase, family 29